Lpcat3 (Lysophospholipid acyltransferase 5, Q91V01), Mus musculus

Lipid metabolism enzyme curated in SwissLipids (SLP:000000286). Curated reactions: 14.

- (5Z,8Z,11Z,14Z)-eicosatetraenoyl-CoA + 1-hexadecanoyl-sn-glycero-3-phosphocholine => CoA + 1-hexadecanoyl-2-(5Z,8Z,11Z,14Z-eicosatetraenoyl)-sn-glycero-3-phosphocholine [RHEA:36000]
- (9Z,12Z)-octadecadienoyl-CoA + 1-hexadecanoyl-sn-glycero-3-phosphocholine => 1-hexadecanoyl-2-(9Z,12Z-octadecadienoyl)-sn-glycero-3-phosphocholine + CoA [RHEA:35996]
- (9Z)-octadecenoyl-CoA + 1-hexadecanoyl-sn-glycero-3-phosphocholine => CoA + 1-hexadecanoyl-2-(9Z-octadecenoyl)-sn-glycero-3-phosphocholine [RHEA:35992]
- (5Z,8Z,11Z,14Z)-eicosatetraenoyl-CoA + 1-octadecanoyl-sn-glycero-3-phosphocholine => 1-octadecanoyl-2-(5Z,8Z,11Z,14Z-eicosatetraenoyl)-sn-glycero-3-phosphocholine + CoA [RHEA:37480]
- (5Z,8Z,11Z,14Z)-eicosatetraenoyl-CoA + 1-(9Z-octadecenoyl)-sn-glycero-3-phosphocholine => CoA + 1-(9Z-octadecenoyl)-2-(5Z,8Z,11Z,14Z-eicosatetraenoyl)-sn-glycero-3-phosphocholine [RHEA:37396]
- 1-dodecanoyl-sn-glycero-3-phosphocholine + (5Z,8Z,11Z,14Z)-eicosatetraenoyl-CoA => CoA + 1-dodecanoyl-2-(5Z,8Z,11Z,14Z-eicosatetraenoyl)-sn-glycero-3-phosphocholine [RHEA:37484]
- 1-eicosanoyl-sn-glycero-3-phosphocholine + (5Z,8Z,11Z,14Z)-eicosatetraenoyl-CoA => 1-eicosanoyl-2-(5Z,8Z,11Z,14Z-eicosatetraenoyl)-sn-glycero-3-phosphocholine + CoA [RHEA:37488]
- (5Z,8Z,11Z,14Z)-eicosatetraenoyl-CoA + 1-(9Z-octadecenoyl)-sn-glycero-3-phosphoethanolamine => 1-(9Z-octadecenoyl)-2-(5Z,8Z,11Z,14Z-eicosatetraenoyl)-sn-glycero-3-phosphoethanolamine + CoA [RHEA:37496]
- (9Z,12Z)-octadecadienoyl-CoA + 1-(9Z-octadecenoyl)-sn-glycero-3-phosphoethanolamine => 1-(9Z-octadecenoyl)-2-(9Z,12Z-octadecadienoyl)-sn-glycero-3-phosphoethanolamine + CoA [RHEA:37504]
- 1-hexadecanoyl-sn-glycero-3-phosphoethanolamine + (5Z,8Z,11Z,14Z)-eicosatetraenoyl-CoA => CoA + 1-hexadecanoyl-2-(5Z,8Z,11Z,14Z-eicosatetraenoyl)-sn-glycero-3-phosphoethanolamine [RHEA:36024]
- (5Z,8Z,11Z,14Z)-eicosatetraenoyl-CoA + 1-(9Z-octadecenoyl)-sn-glycero-3-phospho-L-serine => 1-(9Z-octadecenoyl)-2-(5Z,8Z,11Z,14Z-eicosatetraenoyl)-sn-glycero-3-phospho-L-serine + CoA [RHEA:37380]
- 1-(9Z-octadecenoyl)-sn-glycero-3-phospho-L-serine + (9Z)-octadecenoyl-CoA => CoA + 1,2-di-(9Z-octadecenoyl)-sn-glycero-3-phospho-L-serine [RHEA:37408]
- (9Z,12Z)-octadecadienoyl-CoA + 1-(9Z-octadecenoyl)-sn-glycero-3-phospho-L-serine => CoA + 1-(9Z-octadecenoyl)-2-(9Z,12Z-octadecadienoyl)-sn-glycero-3-phospho-L-serine [RHEA:37376]
- (5Z,8Z,11Z,14Z)-eicosatetraenoyl-CoA + 1-O-(alk-1Z-enyl)-sn-glycero-3-phosphoethanolamine => CoA + 1-O-(1Z)-alkenyl-2-(5Z,8Z,11Z,14Z)-eicosatetraenoyl-sn-glycero-3-phosphoethanolamine [RHEA:37636]